FZD8
Organism: Homo sapiens
Protein name: Frizzled-8

Receptors in cell-cell communication lists:
CKAP4 (Cytoskeleton-associated protein 4): listed by ConnectomeDB2025, connectomeDB2020; plasma membrane; secreted ligand; PMID 28893174